Compound: gamma-L-Glutamylputrescine
KEGG compound C15699

## Properties
Formula: C9H19N3O3
Exact mass: 217.1426
Mol weight: 217.27

## Reactions
ATP + L-Glutamate + Putrescine <=> ADP + Orthophosphate + gamma-L-Glutamylputrescine (R07414, EC 6.3.1.11)
gamma-L-Glutamylputrescine + H2O + Oxygen <=> gamma-Glutamyl-gamma-aminobutyraldehyde + Ammonia + Hydrogen peroxide (R07415, EC 1.4.3.-)

## Pathways
Arginine and proline metabolism (map00330)
Metabolic pathways (map01100)

## Modules
GABA biosynthesis, prokaryotes, putrescine => GABA (M00136)

## Cross-references
PubChem: 47205025
ChEBI: 48005
J-GLOBAL: J624.987F
